A biosynthetic gene cluster
Organism: uncultured Candidatus Entotheonella sp. (NCBI taxon 312019)
Biosynthetic class: NRPS, Type I; PKS
Locus: LC160290.1
Annotation: completeness unknown, quality questionable.

Genes, in cluster order
- ORF1 (BAW32320.1): putative transferase
- kasD (BAW32321.1): hydroxylase
- kasA (BAW32322.1): nonribosomal peptide synthetase. predicted role: biosynthetic; domain order AMP-binding - PKS_KR - PCP
- kasB (BAW32323.1): hybrid cis-AT polyketide synthase - nonribosomal peptide synthetase. predicted role: biosynthetic; domain order Condensation_LCL - AMP-binding - PCP - Condensation_LCL - AMP-binding - PCP - PKS_KS(Hybrid-KS) - PKS_AT - PKS_KR - PCP
- kasC (BAW32324.1): nonribosomal peptide synthetase. predicted role: biosynthetic; domain order Condensation_LCL - AMP-binding - PCP - Epimerization - TIGR01720 - Condensation_DCL - AMP-binding - PCP - Epimerization - TIGR01720 - Condensation_DCL
- kasE (BAW32325.1): transporter. predicted role: transport
- kasF (BAW32326.1): transcriptional regulator
- kasG (BAW32327.1): methyltransferase
- kasH (BAW32328.1): chorismate synthase
- kasI (BAW32329.1): hypothetical protein
- ORF2 (BAW32330.1): putative transferase

Assembly line
Modules named Unk have no recorded position, so they may be out of order or listed twice.
Module Unk01 on kasA (NRPS type1): adenylation selecting phenylpyruvic acid [Structure-based inference; Homology]
Module Unk02 on kasB (NRPS type1): adenylation selecting beta-alanine [Structure-based inference; Homology]
Module Unk03 on kasB (NRPS type1): adenylation selecting tryptophan [Structure-based inference; Homology]
Module Unk04 on kasC (NRPS type1): adenylation selecting arginine [Structure-based inference; Homology]
Module Unk05 on kasC (NRPS type1): adenylation selecting R-beta-hydroxyphenylalanine [Structure-based inference; Homology]

References: PMID 27732651

This cluster makes kasumigamide (MIBiG BGC0001630).

Compounds
- kasumigamide: C40H50N8O9, 786.3701 Da; SMILES NC(=N)NCCC[C@@H](NC(=O)C[C@H](O)[C@@H](CC1=CNC2=CC=CC=C12)NC(=O)CCNC(=O)[C@H](O)CC1=CC=CC=C1)C(=O)N[C@H]([C@H](O)C1=CC=CC=C1)C(O)=O; database ids npatlas:NPA0355